Brain regions implicated in (A) the cough reflex pathway, (B) the urge-to-cough, and the cough suppression related
The central regulatory network of cough: a cornerstone of cough management. Shukun Wang, et al. J Thorac Dis. 2025 Nov 26;17(11). PMC12688615, F1

Overview of the brain regions implicated in (A) the cough reflex pathway, (B) the urge-to-cough, and the cough suppression related. aAIC, anterior agranular insular cortex; CB, cerebellum; CeA, central amygdala; CPG, central pattern generator; MC, motor cortex; NTS, nucleus of the solitary tract; Pa5, paratrigeminal nucleus; PBN, parabrachial nucleus; PC, parietal cortex; PFC, prefrontal cortex; PPC, posterior parietal cortex; PVN, paraventricular nucleus of the hypothalamus; rACC, rostral anterior cingulate cortex; rDLPFC, right dorsolateral prefrontal cortex; SC, somatosensory cortex; TRN, thalamic reticular nucleus; VPM, ventral posteromedial nucleus; ZI, zona incerta
